References for The Mitochondrial Inner/Outer Membrane Fusion (MMF) Family (TC 9.B.25)
============================================================

Belenkiy, R., A. Haefele, M.B. Eisen, and H. Wohlrab. (2000). The yeast mitochondrial transport proteins: new sequences and consensus residues, lack of direct relation between consensus residues and transmembrane helices, expression patterns of the transport protein genes, and protein-protein interactions with other proteins. Biochim. Biophys. Acta. 1467: 207-218. 10930523
Chen, H. and D.C. Chan. (2010). Physiological functions of mitochondrial fusion. Ann. N.Y. Acad. Sci. 1201: 21-25. 20649534
Coonrod, E.M., M.A. Karren, and J.M. Shaw. (2007). Ugo1p is a multipass transmembrane protein with a single carrier domain required for mitochondrial fusion. Traffic 8: 500-511. 17451553
Danino, D. and J.E. Hinshaw. (2001). Dynamin family of mechanoenzymes. Curr. Opin. Cell Biol. 13: 454-460. 11454452
Detmer, S.A. and D.C. Chan. (2007). Complementation between mouse Mfn1 and Mfn2 protects mitochondrial fusion defects caused by CMT2A disease mutations. J. Cell Biol. 176: 405-414. 17296794
Eura, Y., N. Ishihara, S. Yokota, and K. Mihara. (2003). Two mitofusin proteins, mammalian homologues of FZO, with distinct functions are both required for mitochondrial fusion. J Biochem 134: 333-344. 14561718
Feng, Y., S.K. Backues, M. Baba, J.M. Heo, J.W. Harper, and D.J. Klionsky. (2016). Phosphorylation of Atg9 regulates movement to the phagophore assembly site and the rate of autophagosome formation. Autophagy 12: 648-658. 27050455
Hinshaw, J.E. (2000). Dynamin and its role in membrane fission. Annu. Rev. Cell Dev. Biol. 16: 483-519. 11031245
Hoppins, S. and J. Nunnari. (2009). The molecular mechanism of mitochondrial fusion. Biochim. Biophys. Acta. 1793: 20-26. 18691613
Hoppins, S., J. Horner, C. Song, J.M. McCaffery, and J. Nunnari. (2009). Mitochondrial outer and inner membrane fusion requires a modified carrier protein. J. Cell Biol. 184: 569-581. 19237599
Ishihara, N., Y. Eura, and K. Mihara. (2004). Mitofusin 1 and 2 play distinct roles in mitochondrial fusion reactions via GTPase activity. J Cell Sci 117: 6535-6546. 15572413
Meeusen, S., R. DeVay, J. Block, A. Cassidy-Stone, S. Wayson, J.M. McCaffery, and J. Nunnari. (2006). Mitochondrial inner-membrane fusion and crista maintenance requires the dynamin-related GTPase Mgm1. Cell 127: 383-395. 17055438
Niemann, H.H., M.L. Knetsch, A. Scherer, D.J. Manstein, and F.J. Kull. (2001). Crystal structure of a dynamin GTPase domain in both nucleotide-free and GDP-bound forms. EMBO. J. 20: 5813-5821. 11689422
Papanicolaou, K.N., M.M. Phillippo, and K. Walsh. (2012). Mitofusins and the mitochondrial permeability transition: the potential downside of mitochondrial fusion. Am. J. Physiol. Heart Circ Physiol 303: H243-255. 22636681
Pawlikowska, P., B. Gajkowska, and A. Orzechowski. (2007). Mitofusin 2 (Mfn2): a key player in insulin-dependent myogenesis in vitro. Cell Tissue Res 327: 571-581. 17093923
Praefcke, G.J. and H.T. McMahon. (2004). The dynamin superfamily: universal membrane tubulation and fission molecules? Nat Rev Mol. Cell Biol. 5: 133-147. 15040446
Ranieri, M., S. Brajkovic, G. Riboldi, D. Ronchi, F. Rizzo, N. Bresolin, S. Corti, and G.P. Comi. (2013). Mitochondrial fusion proteins and human diseases. Neurol Res Int 2013: 293893. 23781337
Schneeberger, M., M.O. Dietrich, D. Sebastián, M. Imbernón, C. Castaño, A. Garcia, Y. Esteban, A. Gonzalez-Franquesa, I.C. Rodríguez, A. Bortolozzi, P.M. Garcia-Roves, R. Gomis, R. Nogueiras, T.L. Horvath, A. Zorzano, and M. Claret. (2013). Mitofusin 2 in POMC Neuron.s Connects ER Stress with Leptin Resistance and Energy Imbalance. Cell 155: 172-187. 24074867
Sesaki, H. and R.E. Jensen. (2001). UGO1 encodes an outer membrane protein required for mitochondrial fusion. J. Cell Biol. 152: 1123-1134. 11257114